EC 3.4.21.26: prolyl oligopeptidase (BRENDA) (part 3 of 10)

Besedin, D.V.; Rudenskaya, G.N. Proline-specific endopeptidases (2003), Russ. J. Bioorg. Chem., 29, 1-17.
Organisms: Agaricus bisporus, Ascidia sp., Bos taurus, Cavia porcellus, Clupea pallasii, Elizabethkingia meningoseptica, Gallus gallus, Homo sapiens, Lactifluus hygrophoroides, Lyophyllum cinerascens, Mus musculus, Oryctolagus cuniculus, Ovis aries, Rattus norvegicus, Russula lepida, Sus scrofa, Xanthomonas sp., Novosphingobium capsulatum
kcat: for benzyloxycarbonyl-Gly-Pro-Leu-D-Ala [Lyophyllum cinerascens]; 0.031-0.51 s-1 for Benzyloxycarbonyl-Gly-Pro-Leu-Gly [Lyophyllum cinerascens]; 0.147 s-1 for benzyloxycarbonyl-D-Ala-Pro-beta-naphthylamide [Elizabethkingia meningoseptica]; 0.4 s-1 for Benzyloxycarbonyl-Gly-Pro-Leu-Gly-Pro (enzyme from kidney) [Ovis aries]; 0.67 s-1 for benzyloxycarbonyl-Gly-Pro-D-Leu (enzyme from kidney) [Ovis aries]; 0.82 s-1 for benzyloxycarbonyl-Ala-Gly-Pro-beta-naphthylamide [Lyophyllum cinerascens]; 0.95 s-1 for benzyloxycarbonyl-Gly-Pro-4-methylcoumaryl-7-amide [Lyophyllum cinerascens]; 1.05 s-1 for Benzyloxycarbonyl-Gly-Pro-Leu [Lyophyllum cinerascens]; 1.26 s-1 for Benzyloxycarbonyl-Gly-Pro-Ala [Lyophyllum cinerascens]; 1.52 s-1 for benzyloxycarbonyl-Gly-Pro-D-Ala (enzyme from kidney) [Ovis aries]; 2-8 s-1 for benzyloxycarbonyl-Gly-Pro-Leu-Gly-Gly (enzyme from kidney) [Ovis aries]; 2 s-1 for benzyloxycarbonyl-D-Ala-Gly-Pro-beta-naphthylamide [Lyophyllum cinerascens]; 2.05 s-1 for benzyloxycarbonyl-Gly-Gly-Pro-p-nitrophenol [Elizabethkingia meningoseptica]; 2.7 s-1 for benzyloxycarbonyl-Ala-Ala-p-nitrophenol [Elizabethkingia meningoseptica]; 2.94 s-1 for benzyloxycarbonyl-Gly-Pro-D-Ala (enzyme from kidney) [Ovis aries]; 3.2 s-1 for Benzyloxycarbonyl-Gly-Pro-Phe (enzyme from kidney) [Ovis aries]; 3.8 s-1 for benzyloxycarbonyl-Gly-Pro-p-nitroanilide [Lyophyllum cinerascens]; 3.95 s-1 for Benzyloxycarbonyl-Gly-Pro-Phe [Lyophyllum cinerascens]; 4.2 s-1 for benzyloxycarbonyl-Ala-Pro-beta-naphthylamide [Elizabethkingia meningoseptica]; 5.67 s-1 for benzyloxycarbonyl-Gly-Pro-Leu-D-Ala [Lyophyllum cinerascens]; 5.9 s-1 for benzyloxycarbonyl-Ala-Ala-beta-naphthylamide [Elizabethkingia meningoseptica]; 6.08 s-1 for Benzyloxycarbonyl-Gly-Pro-Ala [Lyophyllum cinerascens]; 6.08 s-1 for benzyloxycarbonyl-Gly-Pro-D-Leu (enzyme from kidney) [Ovis aries]; 7.98 s-1 for Benzyloxycarbonyl-Gly-Pro-Leu-Gly [Lyophyllum cinerascens]; 8.9 s-1 for benzyloxycarbonyl-Pro-p-nitrophenol (enzyme from kidney) [Ovis aries]; 12.4 s-1 for Benzyloxycarbonyl-Gly-Pro-Leu-Gly-Pro [Lyophyllum cinerascens]; 13.2 s-1 for benzyloxycarbonyl-Gly-Pro-Leu-Ala [Lyophyllum cinerascens]; 15.6 s-1 for Benzyloxycarbonyl-Gly-Pro-Ala (enzyme from kidney) [Ovis aries]; 15.9 s-1 for Ala-Gly-Pro-beta-naphthylamide [Lyophyllum cinerascens]; 23 s-1 for Benzyloxycarbonyl-Gly-Pro-Leu [Elizabethkingia meningoseptica]; 25 s-1 for benzyloxycarbonyl-Gly-Pro-Leu-Gly-D-Ala (enzyme from kidney) [Ovis aries]; 26 s-1 for Benzyloxycarbonyl-Gly-Pro-Leu (enzyme from kidney) [Ovis aries]; 27 s-1 for benzyloxycarbonyl-Gly-Gly-Pro-p-nitrophenol (enzyme from kidney) [Ovis aries]; 30 s-1 for benzyloxycarbonyl-D-Ala-Gly-Pro-p-nitrophenol (enzyme from kidney) [Ovis aries]; 32.7 s-1 for benzyloxycarbonyl-Gly-Pro-p-nitrophenol (enzyme from kidney) [Ovis aries]; 34 s-1 for benzyloxycarbonyl-Gly-Pro-Leu-Gly-Ala (enzyme from kidney) [Ovis aries]; 38 s-1 for benzyloxycarbonyl-D-Ala-Gly-Pro-beta-naphthylamide [Elizabethkingia meningoseptica]; 38.2 s-1 for benzyloxycarbonyl-Ala-Gly-Pro-p-nitrophenol (enzyme from kidney) [Ovis aries]; 38.4 s-1 for benzyloxycarbonyl-Gly-Pro-Leu-Ala (enzyme from kidney) [Ovis aries]; 46 s-1 for benzyloxycarbonyl-Gly-Pro-Leu-D-Ala (enzyme from kidney) [Ovis aries]; 52 s-1 for Benzyloxycarbonyl-Gly-Pro-Leu-Gly (enzyme from kidney) [Ovis aries]; 53.3 s-1 for Benzyloxycarbonyl-Gly-Pro-Leu-Gly-Pro (enzyme from kidney) [Ovis aries]; 61 s-1 for benzyloxycarbonyl-Ala-Pro-p-nitrophenol (enzyme from kidney) [Ovis aries]; 85.8 s-1 for benzyloxycarbonyl-Gly-Gly-Pro-p-nitrophenol [Elizabethkingia meningoseptica]; 102 s-1 for benzyloxycarbonyl-Gly-Pro-p-nitrophenol [Elizabethkingia meningoseptica]; 115 s-1 for benzyloxycarbonyl-Gly-Pro-4-methylcoumaryl-7-amide [Elizabethkingia meningoseptica]; 126 s-1 for benzyloxycarbonyl-Ala-Pro-p-nitroanilide [Lyophyllum cinerascens]; 153 s-1 for benzyloxycarbonyl-Gly-Pro-beta-naphthylamide [Lyophyllum cinerascens]; 169 s-1 for benzyloxycarbonyl-Gly-Pro-beta-naphthylamide [Elizabethkingia meningoseptica]
kcat: 180 s-1 for Benzyloxycarbonyl-Gly-Pro-Phe [Elizabethkingia meningoseptica]; 192 s-1 for benzyloxycarbonyl-Ala-Gly-Pro-beta-naphthylamide [Elizabethkingia meningoseptica]; 240 s-1 for Benzyloxycarbonyl-Gly-Pro-Ala [Elizabethkingia meningoseptica]; 520 s-1 for Benzyloxycarbonyl-Gly-Pro-Leu-Gly [Elizabethkingia meningoseptica]; 520 s-1 for benzyloxycarbonyl-Gly-Pro-Leu-Ala [Elizabethkingia meningoseptica]; 700 s-1 for benzyloxycarbonyl-Gly-Pro-Leu-Gly-Gly [Elizabethkingia meningoseptica]; 1000 s-1 for benzyloxycarbonyl-Gly-Pro-Leu-Gly-Ala [Elizabethkingia meningoseptica]; 1600 s-1 for benzyloxycarbonyl-Gly-Pro-Leu-D-Ala [Elizabethkingia meningoseptica]
Source tissue: brain [Homo sapiens, Rattus norvegicus, Sus scrofa, Bos taurus, Oryctolagus cuniculus, Ovis aries]; culture filtrate [Agaricus bisporus]; eye [Bos taurus]; hypophysis [Bos taurus]; kidney [Sus scrofa, Bos taurus, Ovis aries]; lens [Bos taurus]; liver [Gallus gallus]; lymphocyte [Homo sapiens]; muscle [Sus scrofa]; serum [Homo sapiens, Bos taurus]; skin [Rattus norvegicus]; skin (granulomatous inflammation) [Mus musculus]; sperm [Ascidia sp., Clupea pallasii]
Subunits: x * 78433, calculation from nucleotide sequence [Novosphingobium capsulatum]; monomer (1 * 78000, SDS-PAGE) [Agaricus bisporus]; monomer (1 * 76000, SDS-PAGE) [Lyophyllum cinerascens]; monomer (1 * 74000-75000) [Elizabethkingia meningoseptica]
Molecular weight: 66000 Da [Ascidia sp.]; 67000-70000 Da (enzyme from kidney) [Sus scrofa]; 68000 Da [Oryctolagus cuniculus]; 69700 Da (enzyme from serum) [Bos taurus]; 70000 Da (enzyme from brain) [Sus scrofa]; 70000 Da (enzyme from skin) [Rattus norvegicus]; 70000-73000 Da (enzyme from brain) [Rattus norvegicus]; 72000 Da (enzyme from eye-lens) [Bos taurus]; 72000-74000 Da (enzyme from muscle) [Sus scrofa]; 74000 Da (enzyme from serum) [Homo sapiens]; 74000 Da (enzyme from kindney) [Ovis aries]; 75000 Da [Xanthomonas sp.]; 75000 Da (enzyme from brain) [Bos taurus]; 76000 Da (enzyme from hypophysis) [Bos taurus]; 76000 Da (1 * 76000, SDS-PAGE) [Lyophyllum cinerascens]; 77000 Da (enzyme from brain) [Ovis aries]; 78000 Da (1 * 78000, SDS-PAGE) [Agaricus bisporus]; 78433 Da (x * 78433, calculation from nucleotide sequence) [Novosphingobium capsulatum]; 79000 Da [Mus musculus, Clupea pallasii]; 79600 Da (enzyme from brain) [Homo sapiens]; 80700 Da (enzyme from lymphocyte) [Homo sapiens]
pH optimum: 5.8 (enzyme from skin) [Rattus norvegicus]; 6.8 (enzyme from brain) [Homo sapiens]; 6.8 (hydrolysis of benzyloxycarbonyl-Gly-Pro-beta-naphthylamide) [Lyophyllum cinerascens]; 7-8 (enzyme from brain) [Rattus norvegicus]; 7-8 (enzyme from lymphocyte) [Homo sapiens]; 7 [Ascidia sp.]; 7 (enzyme from brain) [Ovis aries]; 7 (reaction witrh benzyloxycarbonyl-Gly-Pro-beta-naphthylamide) [Elizabethkingia meningoseptica]; 7.2-7.5 (enzyme from brain) [Bos taurus]; 7.4-7.6 (enzyme from hypophysis) [Bos taurus]; 7.5 [Gallus gallus, Oryctolagus cuniculus, Xanthomonas sp.]; 7.5 (enzyme from serum) [Homo sapiens]; 7.5 (enzyme from eye-lens) [Bos taurus]; 7.5 (hydrolysis of benzyloxycarbonyl-Gly-Pro-beta-naphthylamide) [Agaricus bisporus]; 7.8 (enzyme from kindney) [Ovis aries]; 8-8.5 (enzyme from serum) [Bos taurus]
Temperature optimum: 40 °C [Elizabethkingia meningoseptica]
pI: 4.5 (enzyme from brain) [Rattus norvegicus]; 4.8 [Agaricus bisporus]; 4.8 (enzyme from brain) [Bos taurus]; 4.8 (enzyme from brain and lymphocyte) [Homo sapiens]; 4.8 (enzyme from kindney) [Ovis aries]; 4.9 [Oryctolagus cuniculus]; 4.9 (enzyme from brain) [Sus scrofa, Ovis aries]; 5.2 [Lyophyllum cinerascens]; 5.5 [Ascidia sp.]; 6.2 [Xanthomonas sp.]; 9.6 [Elizabethkingia meningoseptica]
Thermal stability: 42 °C (pH 7.0, 15 min, 50% loss of activity) [Elizabethkingia meningoseptica]

Venaelaeinen, J.I.; Juvonen, R.O.; Garcia-Horsman, J.A.; Wallen, E.A.; Christiaans, J.A.; Jarho, E.M.; Gynther, J.; Maennistoe, P.T. Slow-binding inhibitors of prolyl oligopeptidase with different functional groups at the P1 site (2004), Biochem. J., 382, 1003-1008.
Organisms: Sus scrofa
Substrates and products: N-benzyloxycarbonyl-Gly-L-Pro-7-amido-4-methylcoumarin + H2O -> ?
Inhibitors (-): (2S)-1-[1-[(3-[[(2S)-2-(pyrrolidin-1-ylcarbonyl)pyrrolidin-1-yl]carbonyl]phenyl)carbonyl]-D-prolyl]pyrrolidine-2-carbaldehyde (functional CHO group is the principal factor determining the inhibition kinetics); (2S)-1-[1-[(3-[[(2S)-2-(pyrrolidin-1-ylcarbonyl)pyrrolidin-1-yl]carbonyl]phenyl)carbonyl]-L-prolyl]pyrrolidine-2-carbonitrile; (2S,2'S)-1,1'-(benzene-1,3-diyldicarbonyl)bis[2-(pyrrolidin-1-ylcarbonyl)pyrrolidine]; 2-hydroxy-1-[(2S)-1-[1-[(3-[[(2S)-2-(pyrrolidin-1-ylcarbonyl)pyrrolidin-1-yl]carbonyl]phenyl)carbonyl]-D-prolyl]pyrrolidin-2-yl]ethanone (functional CHO group is the principal factor determining the inhibition kinetics)
Ki: 0.000000079 mM for 2-hydroxy-1-[(2S)-1-[1-[(3-[[(2S)-2-(pyrrolidin-1-ylcarbonyl)pyrrolidin-1-yl]carbonyl]phenyl)carbonyl]-D-prolyl]pyrrolidin-2-yl]ethanone (pH 7.0, 23°C); 0.00000015 mM for (2S)-1-[1-[(3-[[(2S)-2-(pyrrolidin-1-ylcarbonyl)pyrrolidin-1-yl]carbonyl]phenyl)carbonyl]-D-prolyl]pyrrolidine-2-carbaldehyde (pH 7.0, 23°C); 0.00000039 mM for (2S)-1-[1-[(3-[[(2S)-2-(pyrrolidin-1-ylcarbonyl)pyrrolidin-1-yl]carbonyl]phenyl)carbonyl]-L-prolyl]pyrrolidine-2-carbonitrile (pH 7.0, 23°C); 0.0000118 mM for (2S,2'S)-1,1'-(benzene-1,3-diyldicarbonyl)bis[2-(pyrrolidin-1-ylcarbonyl)pyrrolidine] (pH 7.0, 23°C)

Bastos, I.M.; Grellier, P.; Martins, N.F.; Cadavid-Restrepo, G.; de Souza-Ault, M.R.; Augustyns, K.; Teixeira, A.R.; Schrevel, J.; Maigret, B.; da Silveira, J.F.; Santana, J.M. Molecular, functional and structural properties of the prolyl oligopeptidase of Trypanosoma cruzi (POP Tc80), which is required for parasite entry into mammalian cells (2005), Biochem. J., 388, 29-38.
Organisms: Trypanosoma cruzi
Protein: TCPO (Q71MD6)
Reaction and mechanism: Hydrolysis of --Pro-/- and to a lesser extent --Ala-/- in oligopeptides (catalytic triad consists of Ser548-Asp631-His667)
Substrates and products: substrates require a proline in position P1, with the exception of N-succinyl-L-Ala-L-Ala-L-Ala-7-amino-4-methylcoumarin; N-succinyl-Gly-L-Pro-7-amido-4-methylcoumarin + H2O -> ? (24% of the activity with N-succinyl-Gly-L-Pro-L-Leu-Gly-L-Pro-7-amido-4-methylcoumarin); N-succinyl-Gly-L-Pro-L-Leu-Gly-L-Pro-7-amido-4-methylcoumarin + H2O -> ?; N-succinyl-L-Ala-L-Ala-L-Ala-7-amido-4-methylcoumarin + H2O -> ? (13% of the activity with N-succinyl-Gly-L-Pro-L-Leu-Gly-L-Pro-7-amido-4-methylcoumarin)
Activators (+): 2-mercaptoethanol; dithiothreitol (up to 14fold stimulation)
Inhibitors (-): phenyl (2S)-2-(((2S)-2-(1,3-thiazol-2-ylcarbonyl)pyrrolidin-1-yl)carbonyl)pyrrolidine-1-carboxylate; phenyl (2S)-2-(((2S)-2-(isoxazol-3-ylcarbonyl)pyrrolidin-yl)carbonyl)pyrrolidine-1-carboxylate; phenyl (2S)-2-([(2S)-2-[(5-phenylisoxazol-3-yl)carbonyl]pyrrolidin-1-yl]carbonyl)pyrrolidine-1-carboxylate; phenyl (2S)-2-[[(2S)-2-([5-[(2E)-3-phenylprop-2-en-1-yl]isoxazol-3-yl]carbonyl)pyrrolidin-1-yl]carbonyl]pyrrolidine-1-carboxylate (50% inhibition at 0.01 mM, inhibition of parasite invasion into host cells); phenyl (2S)-2-[[(2S)-2-[[5-(trimethylsilyl)isoxazol-3-yl]carbonyl]pyrrolidin-1-yl]carbonyl]pyrrolidine-1-carboxylate
Ki: 0.00000021 mM for phenyl (2S)-2-([(2S)-2-[(5-phenylisoxazol-3-yl)carbonyl]pyrrolidin-1-yl]carbonyl)pyrrolidine-1-carboxylate (pH 7.5, native enzyme); 0.00000026 mM for phenyl (2S)-2-(((2S)-2-(1,3-thiazol-2-ylcarbonyl)pyrrolidin-1-yl)carbonyl)pyrrolidine-1-carboxylate (pH 7.5, native enzyme); 0.00000028 mM for phenyl (2S)-2-[[(2S)-2-([5-[(2E)-3-phenylprop-2-en-1-yl]isoxazol-3-yl]carbonyl)pyrrolidin-1-yl]carbonyl]pyrrolidine-1-carboxylate (pH 7.5, native enzyme); 0.00000045 mM for phenyl (2S)-2-[[(2S)-2-[[5-(trimethylsilyl)isoxazol-3-yl]carbonyl]pyrrolidin-1-yl]carbonyl]pyrrolidine-1-carboxylate (pH 7.5, native enzyme); 0.00000048 mM for phenyl (2S)-2-([(2S)-2-[(5-phenylisoxazol-3-yl)carbonyl]pyrrolidin-1-yl]carbonyl)pyrrolidine-1-carboxylate (pH 7.5, recombinant enzyme); 0.0000008 mM for phenyl (2S)-2-[[(2S)-2-([5-[(2E)-3-phenylprop-2-en-1-yl]isoxazol-3-yl]carbonyl)pyrrolidin-1-yl]carbonyl]pyrrolidine-1-carboxylate (pH 7.5, recombinant enzyme); 0.0000009 mM for phenyl (2S)-2-(((2S)-2-(1,3-thiazol-2-ylcarbonyl)pyrrolidin-1-yl)carbonyl)pyrrolidine-1-carboxylate (pH 7.5, recombinant enzyme); 0.0000015 mM for phenyl (2S)-2-[[(2S)-2-[[5-(trimethylsilyl)isoxazol-3-yl]carbonyl]pyrrolidin-1-yl]carbonyl]pyrrolidine-1-carboxylate (pH 7.5, recombinant enzyme); 0.000072 mM for phenyl (2S)-2-(((2S)-2-(isoxazol-3-ylcarbonyl)pyrrolidin-yl)carbonyl)pyrrolidine-1-carboxylate (pH 7.5, native enzyme); 0.000083 mM for phenyl (2S)-2-(((2S)-2-(isoxazol-3-ylcarbonyl)pyrrolidin-yl)carbonyl)pyrrolidine-1-carboxylate (pH 7.5, recombinant enzyme)
KM: 0.014 mM for N-succinyl-Gly-L-Pro-L-Leu-Gly-L-Pro-7-amido-4-methylcoumarin (pH 7.5, native enzyme); 0.0181 mM for N-succinyl-Gly-L-Pro-L-Leu-Gly-L-Pro-7-amido-4-methylcoumarin (pH 7.5, recombinant enzyme)
kcat: 28.1 s-1 for N-succinyl-Gly-L-Pro-L-Leu-Gly-L-Pro-7-amido-4-methylcoumarin (pH 7.5, native enzyme); 48.7 s-1 for N-succinyl-Gly-L-Pro-L-Leu-Gly-L-Pro-7-amido-4-methylcoumarin (pH 7.5, recombinant enzyme)
Post-translational modification: proteolytic modification (no proteolytic modification)
Subunits: x * 78320, calculated, x * 80000, SDs-PAGE; structural modelling of protein, enzyme is composed of an alpha/beta-hydrolase domain containing a catalytic triad Ser548-Asp631-His667 and a seven-bladed beta-propeller non-catalytic domain
Molecular weight: 78320 Da (x * 78320, calculated, x * 80000, SDs-PAGE); 80000 Da (x * 78320, calculated, x * 80000, SDs-PAGE)
Names used: POP Tc80

Olivo, R.d.o.A.; Teixeira, C.d.e.F.; Silveira, P.F. Representative aminopeptidases and prolyl endopeptidase from murine macrophages: comparative activity levels in resident and elicited cells (2005), Biochem. Pharmacol., 69, 1441-1450.
Organisms: Mus musculus
Protein: male animal
Substrates and products: benzyloxycarbonyl-Gly-L-Pro-beta-naphthylamide + H2O -> ?
Activators (+): NaCl (slight activation)
Inhibitors (-): amastatin (0.1 mM, 97% inhibition); bestatin (0.5 mM, 97% inhibition); diprotin (0.1 mM, complete inhibition); puromycin (0.1 mM, 97% inhibition)
KM: 0.0014 mM for benzyloxycarbonyl-Gly-L-Pro-beta-naphthylamide (pH 7.4, 37°C, enzyme from thioglycollate-elicited macrophage)
kcat: 4.7 s-1 for benzyloxycarbonyl-Gly-L-Pro-beta-naphthylamide (pH 7.4, 37°C, enzyme from thioglycollate-elicited macrophage)
Source tissue: macrophage (resident and elicited macrophage)

Venaelaeinen, J.I.; Garcia-Horsman, J.A.; Forsberg, M.M.; Jalkanen, A.; Wallen, E.A.; Jarho, E.M.; Christiaans, J.A.; Gynther, J.; Maennistoe, P.T. Binding kinetics and duration of in vivo action of novel prolyl oligopeptidase inhibitors (2006), Biochem. Pharmacol., 71, 683-692.
Organisms: Sus scrofa
Substrates and products: benzyloxycarbonyl-Gly-L-Pro-7-amido-4-methylcoumarin + H2O -> ?
Inhibitors (-): 4-phenylbutanoyl-5(R)-t-butyl-L-prolyl-2(S)-(hydroxyacetyl)pyrrolidine; 4-phenylbutanoyl-5(R)-t-butyl-L-prolyl-pyrrolidine; 4-phenylbutanoyl-L-prolyl-2(S)cyanopyrrolidine; 4-phenylbutanoyl-L-prolyl-pyrrolidine (i.e. SUAM-1221); isophthalic acid 2(S)-(cyclopentanecarbonyl)pyrrolidine-L-prolyl-2(S)-(hydroxyacetyl)pyrrolidine amide; isophthalic acid 2(S)-(cyclopentanecarbonyl)pyrrolidine-L-prolyl-2(S)-cyanopyrrolidine amide
Ki: 0.000000022 mM for 4-phenylbutanoyl-5(R)-t-butyl-L-prolyl-2(S)-(hydroxyacetyl)pyrrolidine (pH 7.0, 23°C); 0.000000023 mM for 4-phenylbutanoyl-L-prolyl-2(S)cyanopyrrolidine (pH 7.0, 23°C); 0.000000048 mM for isophthalic acid 2(S)-(cyclopentanecarbonyl)pyrrolidine-L-prolyl-2(S)-(hydroxyacetyl)pyrrolidine amide (pH 7.0, 23°C); 0.00000036 mM for isophthalic acid 2(S)-(cyclopentanecarbonyl)pyrrolidine-L-prolyl-2(S)-cyanopyrrolidine amide (pH 7.0, 23°C); 0.00000039 mM for 4-phenylbutanoyl-5(R)-t-butyl-L-prolyl-pyrrolidine (pH 7.0, 23°C); 0.00000097 mM for 4-phenylbutanoyl-L-prolyl-pyrrolidine (pH 7.0, 23°C)

Heinis, C.; Alessi, P.; Neri, D. Engineering a thermostable human prolyl endopeptidase for antibody-directed enzyme prodrug therapy (2004), Biochemistry, 43, 6293-6303.
Organisms: Homo sapiens
Protein: recombinant enzyme
Substrates and products: benzyloxycarbonyl-Gly-L-Pro-7-amido-4-methylcoumarin + H2O -> benzyloxycarbonyl-Gly-L-Pro + 7-amino-4-methylcoumarin; benzyloxycarbonyl-Gly-L-Pro-doxorubicin + H2O -> benzyloxycarbonyl-Gly-L-Pro + doxorubicin; benzyloxycarbonyl-Gly-L-Pro-melphalan + H2O -> benzyloxycarbonyl-Gly-L-Pro + melphalan
Specific activity: 0.096 µmol/min/mg (pH 7.4, 22°C, substrate benzyloxycarbonyl-Gly-L-Pro-doxorubicin); 0.813 µmol/min/mg (pH 7.4, 22°C, substrate benzyloxycarbonyl-Gly-L-Pro-melphalan); 4.066 µmol/min/mg (pH 7.4, 22°C, substrate benzyloxycarbonyl-Gly-L-Pro-7-amido-4-methylcoumarin)
Source tissue: liver
Variants: E289G (improved protein stability, 4fold longer half-life at 37°C compared to wild-type)
Thermal stability: 34 °C (wild-type, 50% loss of activy in 30 min); 37 °C (wild-type, 20 min, 15% loss of activity in phosphate-buffered saline, 69% loss of activiy in human serum); 43 °C (mutant E289G, 50% loss of activity in 30 min)
Purification: native enzyme expressed in Escherichia coli is rapidly thermally inactivated. Mutation E289G improves protein stability
Application: medicine (use of enzyme in antibody-directed enzyme prodrug therapy strategy, ADEPT. Coupling of enzyme mutant E289G to human antibody specific to the EDB domain of fibronectin, conjugate retains antigen binding and enzymatic activity)

Diderot, N.T.; Silvere, N.; Yasin, A.; Zareen, S.; Fabien, Z.; Etienne, T.; Choudhary, M.I.; Atta-Ur-Rahman, M.I. Prolyl endopeptidase and thrombin inhibitory diterpenoids from the bark of Xylopia aethiopica (2005), Biosci. Biotechnol. Biochem., 69, 1763-1766.
Organisms: Elizabethkingia meningoseptica
Protein: commercial preparation
Substrates and products: N-benzoyl-L-Phe-L-Val-L-Arg-4-nitroanilide + H2O -> ?
Inhibitors (-): 2-oxo-kolavenic acid (terpenoid from the bark of Xylopia aethiopia, 34% inhibition at 1mM); bacitracin (50% inhibition at 0.129 mM); benzyl trachyloban-19-oic acid (terpenoid from the bark of Xylopia aethiopia, 50% inhibition at 0.037 mM); ent-kaur-16-en-19-oic acid (terpenoid from the bark of Xylopia aethiopia, 50% inhibition at 0.060 mM); kolavenic acid (terpenoid from the bark of Xylopia aethiopia, 50% inhibition at 0.099 mM); methyl trachyloban-19-oic acid (terpenoid from the bark of Xylopia aethiopia, 50% inhibition at 0.045 mM); trachyloban-19-oic acid (terpenoid from the bark of Xylopia aethiopia, 50% inhibition at 0.164 mM)

Szeltner, Z.; Alshafee, I.; Juhasz, T.; Parvari, R.; Polgar, L. The PREPL A protein, a new member of the prolyl oligopeptidase family, lacking catalytic activity (2005), Cell. Mol. Life Sci., 62, 2376-2381.
Organisms: Homo sapiens
Protein: PREPL (Q4J6C6) (splice variant PREPL A lacking peptidase activity)
Substrates and products: splice variant PRPL A, no cleavage of peptide substrates containing a P1 basic residue, very slow reaction with activated ester substrate 4-methylumbelliferyl-p-guanidinobenzoate
Names used: PREPL A

Juhasz, T.; Szeltner, Z.; Polgar, L. Properties of the prolyl oligopeptidase homologue from Pyrococcus furiosus (2006), FEBS Lett., 580, 3493-3497.
Organisms: Pyrococcus furiosus
Substrates and products: azocasein + H2O -> ? (poor substrate); benzyloxycarbonyl-Gly-L-Pro-2-naphthylamide + H2O -> benzyloxycarbonyl-Gly-L-Pro + 2-naphthylamine
Variants: S477A (no enzymic activity)
Molecular weight: 61000 Da (gel filtration, native protein); 110000 Da (gel fitlration, after incubation overnight at 85°C, in presence of 10% glycerol)
pH optimum: 6.5-7.5

Matysiak-Budnik, T.; Candalh, C.; Cellier, C.; Dugave, C.; Namane, A.; Vidal-Martinez, T.; Cerf-Bensussan, N.; Heyman, M. Limited efficiency of prolyl-endopeptidase in the detoxification of gliadin peptides in celiac disease (2005), Gastroenterology, 129, 786-796.
Organisms: Elizabethkingia meningoseptica
Application: medicine (enzyme at 20 mU/ml can partly degrade gliadin peptides in vitro and ex vivo and decreases the amount of intact peptides crosing the intestinal biopsy specimens of celiac disease patients but cannot prevent the intestinal passage of toxic or immunostimulatory metabolites. Enzyme concentrations of at least 500 mU/ml are required to achieve full detoxification)

Park, Y.S.; Jang, H.J.; Lee, K.H.; Hahn, T.R.; Paik, Y.S. Prolyl endopeptidase inhibitory activity of unsaturated fatty acids (2006), J. Agric. Food Chem., 54, 1238-1242.
Organisms: Homo sapiens
Protein: patients with Alzheimers disease
Substrates and products: benzyloxycarbonyl-Gly-L-Pro-4-nitroanilide + H2O -> ?
Inhibitors (-): arachidonic acid (50% inhibition at 0.0534 mM); docosahexaenoic acid (50% inhibition at 0.0462 mM); eicosapentaenoic acid (50% inhibition at 0.0994 mM); linoleic acid (50% inhibition at 0.0438 mM); oleic acid (50% inhibition at 0.0236 mM)
Ki: 0.0267 mM for oleic acid (37°C, pH 7.0); 0.051 mM for linoleic acid (37°C, pH 7.0); 0.089 mM for docosahexaenoic acid (37°C, pH 7.0); 0.0913 mM for arachidonic acid (37°C, pH 7.0); 0.2475 mM for eicosapentaenoic acid (37°C, pH 7.0)
Source tissue: brain
Application: medicine (enzyme levels in postmortem brains of Alzheimers disease patients reveal significant increases in enzyme activity. Use of unsaturated fatty acids in preventing memory loss)

Jarho, E.M.; Wallen, E.A.; Christiaans, J.A.; Forsberg, M.M.; Venaelaeinen, J.I.; Maennistoe, P.T.; Gynther, J.; Poso, A. Dicarboxylic acid azacycle l-prolyl-pyrrolidine amides as prolyl oligopeptidase inhibitors and three-dimensional quantitative structure-activity relationship of the enzyme-inhibitor interactions (2005), J. Med. Chem., 48, 4772-4782.
Organisms: Sus scrofa
Protein: PREP (P23687)
Inhibitors (-): (2R)-1-(1-[[3-(azepan-1-ylcarbonyl)phenyl]carbonyl]-L-prolyl)pyrrolidine-2-carbonitrile (50% inhibition at 4.6 nM); (2R)-1-(1-[[4-(pyrrolidin-1-ylcarbonyl)phenyl]carbonyl]-L-prolyl)pyrrolidine-2-carbonitrile (50% inhibition at 1.6 nM); (2R)-1-[1-(4-azepan-1-yl-4-oxobutanoyl)-L-prolyl]pyrrolidine-2-carbonitrile (50% inhibition at 0.76 nM); (2R)-1-[1-(4-oxo-4-pyrrolidin-1-ylbutanoyl)-L-prolyl]pyrrolidine-2-carbonitrile (50% inhibition at 2.9 nM); (2R)-1-[1-(5-azepan-1-yl-3,3-dimethyl-5-oxopentanoyl)-L-prolyl]pyrrolidine-2-carbonitrile (50% inhibition at 0.39 nM); (2R)-1-[1-(5-azepan-1-yl-5-oxopentanoyl)-L-prolyl]pyrrolidine-2-carbonitrile (50% inhibition at 1.2 nM)
Source tissue: brain

Juhasz, T.; Szeltner, Z.; Fueloep, V.; Polgar, L. Unclosed beta-propellers display stable structures: implications for substrate access to the active site of prolyl oligopeptidase (2005), J. Mol. Biol., 346, 907-917.
Organisms: Sus scrofa
Protein: PREP (P23687)
Source tissue: brain
Variants: expression of beta-propeller domain of enzyme as a stable, soluble protein with seven blades. Propeller domain is more stable than parent prolyl oligopeptidase. Deletion of the seventh blade of the propeller leads to a stable six-bladed propeller that dimerizes in contrast to the monomeric seven-bladed propeller

Schulz, I.; Zeitschel, U.; Rudolph, T.; Ruiz-Carrillo, D.; Rahfeld, J.U.; Gerhartz, B.; Bigl, V.; Demuth, H.U.; Rossner, S. Subcellular localization suggests novel functions for prolyl endopeptidase in protein secretion (2005), J. Neurochem., 94, 970-979.
Organisms: Homo sapiens
Localisation: perinuclear space (main localizaztion, enzyme is associated with the microtubulin cytoskeleton. Disruption of microtubules by nocodazole disrupts both the fibrillar tubulin and enzyme labelling)
Source tissue: glioma cell; neuroblastoma cell
Variants: enzyme inhibition or enzyme antisense mRNA expression result in enhanced peptide/protein secretion from cells

Piper, J.L.; Gray, G.M.; Khosla, C. Effect of prolyl endopeptidase on digestive-resistant gliadin peptides in vivo (2004), J. Pharmacol. Exp. Ther., 311, 213-219.
Organisms: Elizabethkingia meningoseptica
Protein: commercial preparation
Application: medicine (coperfusion of enzyme into rat intestine with a highly digestive-resistant 33-mer peptide and partially proteolyzed gliadin. Enzyme supplementation helps in efficient processing of peptides resistant to proteolysis. Use of enzyme to treat patients with Celiac Sprue)

Marti, T.; Molberg, O.; Li, Q.; Gray, G.M.; Khosla, C.; Sollid, L.M. Prolyl endopeptidase-mediated destruction of T cell epitopes in whole gluten: chemical and immunological characterization (2005), J. Pharmacol. Exp. Ther., 312, 19-26.
Organisms: Elizabethkingia meningoseptica
Protein: recombinant enzyme
Application: medicine (treatment of proteolyzed gluten with enzyme decreases the number of potentially immunostimulatory peptides with rapid destruction of alpha-gliadin epitopes but less complete processing of gamma-gliadin epitopes. Use of enzyme in oral therapy of Celiac Sprue)

Lee, J.H.; Lee, S.Y.; Lee, K.S.; Jang, H.J.; Lee, K.H.; Hahn, T.R.; Paik, Y.S. Prolyl endopeptidase inhibitors from the leaves of Ginkgo biloba (2004), Planta Med., 70, 1228-1230.
Organisms: Elizabethkingia meningoseptica
Protein: commercial preparation
Substrates and products: benzyloxycarbonyl-Gly-L-Pro-4-nitroanilide + H2O -> ?
Inhibitors (-): 6-(10Z-heptadecenyl)salicylic acid (isolated from leaves of Ginkgo biloba, noncompetitive, 50% inhibition at 0.00062 mM); 6-(8Z-pentadecenyl)salicylic acid (isolated from leaves of Ginkgo biloba, noncompetitive, 50% inhibition at 0.00086 mM); oleic acid (50% inhibition at 0.031 mM); salicylic acid (50% inhibition at 1.65 mM); Z-L-Pro-prolinal (50% inhibition at 0.0000022 mM)
Ki: 0.0008 mM for 6-(10Z-heptadecenyl)salicylic acid (pH 7.0, 37°C); 0.00087 mM for 6-(8Z-pentadecenyl)salicylic acid (pH 7.0, 37°C)

Amor, E.C.; Villasenor, I.M.; Yasin, A.; Choudhary, M.I. Prolyl endopeptidase inhibitors from Syzygium samarangense (Blume) Merr. & L. M. Perry (2004), Z. Naturforsch. C, 59, 86-92.
Organisms: Elizabethkingia meningoseptica
Protein: commercial preparation
Inhibitors (-): 2',4'-dihydroxy-6'-methoxy-3',5'-dimethylchalcone (50% inhibition at 0.15 mM); 2',4'-dihydroxy-6'-methoxy-3',5'-dimethyldihydrochalcone (50% inhibition at 0.098 mM); 2',4'-dihydroxy-6'-methoxy-3'-methylchalcone (50% inhibition at 0.0375 mM); 2',4'-dihydroxy-6'-methoxy-3'-methyldihydrochalcone (50% inhibition at 0.0125 mM); 2'-hydroxy-4',6'-dimethoxy-3'-methylchalcone (50% inhibition above 0.2 mM); 2'-hydroxy-4',6'-dimethoxy-3'-methyldihydrochalcone (50% inhibition at 0.158 mM); 7-hydroxy-5-methoxy-6,8-dimethylflavanone (14% inhibition at 0.5 mM); alpha-/beta-carotene (mixture of alpha- and beta-form, 64.4% inhibition at 0.5 mM); bacitracin (50% inhibition at 0.130 mM); betulin (50% inhibition at 0.101 mM); epi-betulinic acid (50% inhibition at 0.015 mM); lupeol (50% inhibition at 0.065 mM); comparison of inhibitory effects of methylchalcones on enzyme, trypsin and thrombin

Stepniak, D.; Spaenij-Dekking, L.; Mitea, C.; Moester, M.; de Ru, A.; Baak-Pablo, R.; van Veelen, P.; Edens, L.; Koning, F. Highly efficient gluten degradation with a newly identified: implications for celiac disease (2006), Am. J. Physiol. Gastrointest. Liver Physiol., 291, G621-G629.
Organisms: Aspergillus niger
Natural substrates and products: gluten + H2O -> ? (activity in the human host gastrointestinal tract, overview); gluten peptides + H2O -> ? (activity in the human host gastrointestinal tract, overview)
Substrates and products: Ala-Ala-Pro-4-nitroanilide + H2O -> Ala-Ala-Pro + 4-nitroaniline; gluten + H2O -> ?; gluten peptides + H2O -> ?; N-carbobenzyloxy-glycyl-proline-4-methyloumarin-7-amide + H2O -> N-carbobenzyloxy-glycyl-proline + 7-amino-4-methylcoumarin
Inhibitors (-): the enzyme is completely resistant to digestion with pepsin
pH optimum: 4-5
pH range: 2-12
Temperature optimum: 37 °C (assay at)
pH stability: 2 (the enzyme remains stable at pH 2.0)
Application: nutrition (oral supplementation of celiac patients with postproline cutting enzymes could be a valuable method to eradicate the proline-rich T cell stimulatory epitopes from gluten proteins, the Aspergillus niger enzyme is a good candidate because it is highly resistant to acidic conditions and degradation by pepsin, found in the stomach, in contrast to other POPs)
Names used: prolyl endoprotease

Lee, S.H.; Jun, M.; Choi, J.Y.; Yang, E.J.; Hur, J.M.; Bae, K.; Seong, Y.H.; Huh, T.L.; Song, K.S. Plant phenolics as prolyl endopeptidase inhibitors (2007), Arch. Pharm. Res., 30, 827-833.
Organisms: Homo sapiens
Substrates and products: N-succinyl-Ala-Ala-Ala-4-nitroanilide -> N-succinyl-Ala-Ala-Ala + 4-nitroaniline
Inhibitors (-): 1,2,3,4,6-pentagalloyl glucopyranoside (specific, noncompetitive, and strong inhibition); 1,2,3,6-tetragalloyl alloside (specific, noncompetitive, and strong inhibition); 1,2,3-trigalloyl glucopyranoside (specific, noncompetitive, and strong inhibition); 1,2,6-trigalloyl alloside (specific, noncompetitive, and strong inhibition); 1,2,6-trigalloyl glucopyranoside (from Euphorbia helioscopia, specific, noncompetitive, and strong inhibition); 1,3,6-trigalloyl alloside (specific, noncompetitive, and strong inhibition); acetonyl geraniin (specific, noncompetitive, and strong inhibition); bixanin (specific and noncompetitive inhibition); corilagin (specific, noncompetitive, and strong inhibition); elaeocarpusin (specific, noncompetitive, and strong inhibition); euphorscopin (specific, noncompetitive, and strong inhibition); geraniin (specific, noncompetitive, and strong inhibition); ginkgolic acid; helioscopin B (specific, noncompetitive, and strong inhibition); helioscopinin A (specific, noncompetitive, and strong inhibition); helioscopinin B (specific, noncompetitive, and strong inhibition); jolkinin (specific, noncompetitive, and strong inhibition); kinapsin-24; macranganin (from Euphorbia fisheriana, specific, noncompetitive, and strong inhibition); at least 3 galloyl groups are required for strong inhibition activity by Euphorbiaceae plants, poor inhibition by 1-galloyl glucopyranoside, 1,6-digalloyl glucopyranoside, 2,6-digalloyl glucopyranoside, 2-galloyl galactose, 6-galloyl-1-O-(4-gallate)-glucopyranoside, 6-galloyl-1-O-(phloroglucinol)-glucopyranoside, gallic acid, furosin, anthricin, gomisin A, tigloyl gomisin, 8-C-(glucopyranosyl)-kaempferol, 3-O-galloyl shikimate, 4-O-galloyl shikimate, 3-O-(2-galloyl-glucopyranosyl)-quercetin, quercetin-3-O-glucopyranoside, alpha-viniferin, 5-O-galloylquininc acid, and shizarin, overview; N-benzyloxycarbonyl-L-prolyl-L-prolinal (i.e. Z-Pro-prolinal); rugosin E (from Euphorbia supina, specific, noncompetitive, and strong inhibition); staurosporine; supinanin (specific, noncompetitive, and strong inhibition); teracatain (specific, noncompetitive, and strong inhibition); Z-Pro-prolinal
Ki: 0.0000004 mM for 1,3,6-trigalloyl alloside; 0.0000046 mM for euphorscopin; 0.0000094 mM for rugosin E; 0.0000171 mM for geraniin; 0.0000184 mM for elaeocarpusin; 0.0000194 mM for 1,2,6-trigalloyl glucopyranoside; 0.0000272 mM for 1,2,3,4,6-pentagalloyl glucopyranoside; 0.000074 mM for acetonyl geraniin; 0.000091 mM for supinanin; 0.000098 mM for helioscopinin B; 0.000102 mM for helioscopinin A; 0.000129 mM for helioscopin B; 0.000194 mM for 1,2,6-trigalloyl glucopyranoside; 0.000203 mM for 1,2,6-trigalloyl alloside; 0.000212 mM for corilagin; 0.000405 mM for 1,2,3,6-tetragalloyl alloside; 0.000441 mM for macranganin; 0.00079 mM for jolkinin; 0.001717 mM for teracatain; 0.00249 mM for 1,2,3-trigalloyl glucopyranoside
IC50: 0.0000267 mM for rugosin E; 0.0000314 mM for 1,2,6-trigalloyl glucopyranoside; 0.0000426 mM for macranganin; 0.0000516 mM for Z-Pro-prolinal; 0.00062 mM for ginkgolic acid; 0.00077 mM for staurosporine; 0.00114 mM for kinapsin-24; 0.0231 mM for bixanin
Source tissue: brain (of Alzheimer's disease patients, showing high enzyme expression levels, and healthy individuals)
Names used: prolyl endopeptidase